EC 1.14.11.35: 1-deoxypentalenic acid 11beta-hydroxylase (BRENDA)
Reaction: 1-deoxypentalenate + 2-oxoglutarate + O2 = 1-deoxy-11beta-hydroxypentalenate + succinate + CO2
Class: Oxidoreductases > Acting on paired donors, with incorporation or reduction of molecular oxygen > With 2-oxoglutarate as one donor, and incorporation of one atom of oxygen into each donor
Synonyms: pntH, ptlH, sav2991
MetaCyc pathways: neopentalenoketolactone and pentalenate biosynthesis; pentalenolactone biosynthesis

Protein in Streptomyces avermitilis: ptlH (Q82IZ1) [You 2006, You 2007]
Substrates and products in Streptomyces avermitilis: (+/-)-1-deoxypentalenic acid + O2 -> 11beta-hydroxy-1-deoxypentalenic acid + succinate + CO2 [You 2006]; no substrate: (+/-)-pentalenene, (+/-)-pentalen-13-ol [You 2006]; no substrate: ent-1-deoxypentalenic acid [You 2007]
Metals and ions in Streptomyces avermitilis: Iron (non-heme iron, alpha-ketoglutarate-dependent hydroxylase) [You 2006]
KM in Streptomyces avermitilis: 0.57 mM for (+/-)-1-deoxypentalenic acid (pH 6.0, temperature not specified in the publication) [You 2006]
kcat in Streptomyces avermitilis: 4.2 s-1 for (+/-)-1-deoxypentalenic acid (pH 6.0, temperature not specified in the publication) [You 2006]
Variants in Streptomyces avermitilis: R117Q (complete loss of activity) [You 2007]; R188Q (280fold decrease in activity) [You 2007]
Subunits in Streptomyces avermitilis: x * 37121, calculated, x * 37139, MALDI-TOF [You 2006]
Molecular weight in Streptomyces avermitilis: 37121 Da (x * 37121, calculated, x * 37139, MALDI-TOF) [You 2006]; 37139 Da (x * 37121, calculated, x * 37139, MALDI-TOF) [You 2006]
pH optimum in Streptomyces avermitilis: 6 [You 2006]
Crystal structure in Streptomyces avermitilis: complexes with the cofactors iron, alpha-ketoglutarate, and the nonreactive enantiomer of the substrate, ent-1-deoxypentalenic acid, in four different crystal forms to up to 1.31 A resolution. The overall structure of PtlH forms a double-stranded barrel helix fold and the cofactor-binding site for iron and alpha-keto-glutarate is similar to other double-stranded barrel helix fold enzymes. Binding of the substrate enantiomer induces a reorganization of the monoclinic crystal lattice leading to a disorder-order transition of a C-terminal alpha-helix. The newly formed helix blocks the major access to the active site and effectively traps the bound substrate [You 2007]
Cloning in Streptomyces avermitilis: expression in Escherichia coli [You 2006]
Names used in Streptomyces avermitilis: ptlH [You 2006]

References:
[You 2006] You, Z.; Omura, S.; Ikeda, H.; Cane, D.E. Pentalenolactone biosynthesis. Molecular cloning and assignment of biochemical function to PtlH, a non-heme iron dioxygenase of Streptomyces avermitilis (2006), J. Am. Chem. Soc., 128, 6566-6567.
[You 2007] You, Z.; Omura, S.; Ikeda, H.; Cane, D.E.; Jogl, G. Crystal structure of the non-heme iron dioxygenase PtlH in pentalenolactone biosynthesis (2007), J. Biol. Chem., 282, 36552-36560.